paromamine biosynthesis II (MetaCyc pathway; reactions matched in BKMS-react)

1. D-glucose 6-phosphate = 2-deoxy-L-scyllo-inosose + phosphate
   enzyme: 2-deoxy-scyllo-inosose synthase (EC 4.2.3.124)
   note: multi-step reaction; natural substrates, multi-step reaction
   ids: KEGG R08617; MetaCyc RXN-13116; SABIO-RK 12961; BRENDA BR50122
2. 2-deoxy-scyllo-inosamine + S-adenosyl-L-methionine = 3-amino-2,3-dideoxy-scyllo-inosose + 5'-deoxyadenosine + L-methionine
   enzyme: 2-deoxy-scyllo-inosamine dehydrogenase (AdoMet-dependent) (EC 1.1.99.38)
   note: radical SAM 2-deoxy-scyllo-inosamine dehydrogenase; natural substrates
   ids: KEGG R08893; MetaCyc RXN-13221; BRENDA BR50146
3. UDP-N-acetyl-alpha-D-glucosamine + 2-deoxystreptamine = UDP + 2'-N-acetylparomamine
   enzyme: 2-deoxystreptamine N-acetyl-D-glucosaminyltransferase (EC 2.4.1.283)
   note: natural substrates
   ids: KEGG R08894; MetaCyc RXN-13122; BRENDA BR50179
4. L-glutamine + 2-deoxy-scyllo-inosose = 2-oxoglutaramate + 2-deoxy-scyllo-inosamine
   enzyme: L-glutamine:2-deoxy-scyllo-inosose aminotransferase (EC 2.6.1.100); glutamine-scyllo-inositol transaminase (EC 2.6.1.50)
   note: natural substrates
   ids: KEGG R08890; MetaCyc RXN-13117; BRENDA BR50432
5. L-glutamine + 3-amino-2,3-dideoxy-scyllo-inosose = 2-oxoglutaramate + 2-deoxystreptamine
   enzyme: L-glutamine:3-amino-2,3-dideoxy-scyllo-inosose aminotransferase (EC 2.6.1.101); glutamine-scyllo-inositol transaminase (EC 2.6.1.50)
   note: natural substrates
   ids: KEGG R08891; MetaCyc RXN-13119; BRENDA BR50433,BS356687
6. 2'-N-acetylparomamine + H2O = paromamine + acetate
   enzyme: 2'-N-acetylparomamine deacetylase (EC 3.5.1.112)
   note: natural substrates
   ids: KEGG R08895; MetaCyc RXN-13123; BRENDA BR50322
Gene names in square brackets are Swiss-Prot proteins with that EC number.